TFIIIC (TFIIIC [nucleoplasm])
Signalling relations curated in SPIKE. Organism: Homo sapiens.
Generated from Reactome TFIIIC__nucleoplasm_1

Complex with members: GTF3C3, GTF3C5, GTF3C1, GTF3C4, GTF3C2
Member of: TFIIIC:TFIIIA:Type I Promoter Complex (complex)